PSMB8: pathway-derived functional interactions
Reactome functional interaction network. Organism: Homo sapiens.

PSMB8 is acted on by [expression control] IRF1, PAX5, SPI1, STAT1.
PSMB8 is functionally linked, without direction, to [same complex, shared input] POMP, PSMA1, PSMA2, PSMA3, PSMA4, PSMA5, PSMA6, PSMA7, PSMB10, PSMB3, PSMB4, PSMB6, PSMB7, PSMB9, PSME1, PSME2, PSMG1, PSMG2.